Relations between molecules in a Homo sapiens pathway from PathBank.
These relations were computed from reaction records, so a cited paper may support only one of the underlying steps.

Each of ABCC1, ABCG2 catalyses a step that precedes the step catalysed by SLCO1B3.
Each of ABCC1, ABCC2, ABCG2 controls production of phosphorus atom.
Each of ABCC1, ABCG2, SLCO1B3 controls transport of the chemical paclitaxel.

Genes (4): ABCC1, ABCC2, ABCG2, SLCO1B3
Small molecules (2): paclitaxel; phosphorus atom

Pathway: Paclitaxel Action Pathway